EPG5: pathway-derived functional interactions
Reactome functional interaction network. Organism: Homo sapiens.

EPG5 is acted on by [expression control] STAT1.